Complex: PARL-STOML2-YME1L1 complex
Species: Homo sapiens
Database: CORUM
Description: Association with SLP2 in the SPY complex regulates PARL-mediated processing of PTEN-induced kinase PINK1 and the phosphatase PGAM5 in mitochondria.
Synonyms: SPY complex; PARL-SLP2-YME1L1 complex
Functions: mitochondrion; mitochondrial protein processing; mitochondrial protein catabolic process
Cell line: FITR293T cells
Purification: anti tag coimmunoprecipitation; blue native page
Reference: PMID 27737933

Subunits (3):
- PARL (presenilin associated rhomboid like): Presenilin-associated rhomboid-like protein, mitochondrial
- STOML2 (stomatin like 2): Stomatin-like protein 2, mitochondrial
- YME1L1 (YME1 like 1 ATPase): ATP-dependent zinc metalloprotease YME1L1
